7-deoxyloganetic alcohol (cpd35211) in ModelSEED biochemistry

formula C10H16O3, charge 0, mass 184.235; SMILES C[C@H]1CC[C@@H]2C(CO)=CO[C@@H](O)[C@@H]21; InChIKey HNINLNSOSQUTPL-JZKKDOLYSA-N

Synonyms: (1R,4aS,7S,7aR)-4-(hydroxymethyl)-7-methyl-1,4a,5,6,7,7a-hexahydrocyclopenta[c]pyran-1-ol; 7-deoxyloganetol

MetaCyc CPD-21280; ChEBI 141988

Formed in:
- O2 + Reduced flavin + (+)-cis,trans-nepetalactol <=> H2O + H+ + Flavin + 7-deoxyloganetic alcohol (rxn45092)
- O2 + C09804 + reduced [NADPH--hemoprotein reductase] <=> H2O + H+ + 7-deoxyloganetic alcohol + oxidized [NADPH--hemoprotein reductase] (rxn54313)
Consumed in:
- O2 + Reduced flavin + 7-deoxyloganetic alcohol <=> 2 H2O + H+ + Flavin + (1R,4aS,7S,7aR)-1-hydroxy-7-methyl-1,4a,5,6,7,7a-hexahydrocyclopenta[c]pyran-4-carbaldehyde (rxn43377)
- O2 + 7-deoxyloganetic alcohol + reduced [NADPH--hemoprotein reductase] <=> 2 H2O + H+ + (1R,4aS,7S,7aR)-1-hydroxy-7-methyl-1,4a,5,6,7,7a-hexahydrocyclopenta[c]pyran-4-carbaldehyde + oxidized [NADPH--hemoprotein reductase] (rxn54314)